Kinetic measurements of one enzymatic reaction
Rattus norvegicus: enzyme, Slc7a8 (Q9WVR6), Slc3a2 (Q794F9), Slc7a8 (Q9WVR6). Source: Identification and functional characterization of a Na+-independent neutral amino acid transporter with broad substrate selectivity (PMID 10391916).
  forward direction; tissue small intestine; rate law Michaelis-Menten; recombinant; pH 7.4; concentration(L-Threonine) 3e-06 to 0.003 M, Km(L-Threonine) 6.86e-05 M

Reaction: L-Threonine <-> L-Threonine (SABIO-RK)